Relations of Homo sapiens TRMT5 in Comparative Toxicogenomics Database, through Pathway Commons

TRMT5 is affected by 5-aza-2'-deoxycytidine [PMID 23300844]; FR900359 [PMID 37730182]; aflatoxin B1 [PMID 27153756]; bis(2-chloroethyl) sulfide [PMID 25102026]; cisplatin [PMID 23300844]; coumestrol [PMID 19167446]; cyclosporin A [PMID 25562108]; dicrotophos [PMID 28302478]; doxorubicin [PMID 25896364, 29803840]; propanal [PMID 26079696]; sunitinib [PMID 31533062]; temozolomide [PMID 31758290]; valproic acid [PMID 23179753, 29154799].